tris(2-carboxyethyl)phosphine
Danio rerio, Comparative Toxicogenomics Database, MeSH C080938

Effects on cell and tissue processes:
- tris(2-carboxyethyl)phosphine affects swimming behavior (PMID 25239634)
